IC-asc-C7-AMP + CoA = IC-asc-C7-CoA + AMP + H(+)
Rhea reaction RHEA:66260

Left side:
- IC-asc-C7-AMP [IC-asc-C7-AMP(1−)]: CHEBI:166982; formula C32H40N6O13P, charge -1; SMILES C[C@H](CCCCC(=O)OP(=O)([O-])OC[C@H]1O[C@@H](n2cnc3c(N)ncnc32)[C@H](O)[C@@H]1O)O[C@@H]1O[C@@H](C)[C@H](OC(=O)c2c[nH]c3ccccc23)C[C@H]1O
- CoA [coenzyme A(4−)]: CHEBI:57287; formula C21H32N7O16P3S, charge -4; SMILES CC(C)(COP(=O)([O-])OP(=O)([O-])OC[C@H]1O[C@@H](n2cnc3c(N)ncnc32)[C@H](O)[C@@H]1OP(=O)([O-])[O-])[C@@H](O)C(=O)NCCC(=O)NCCS
Right side:
- IC-asc-C7-CoA [IC-asc-C7-CoA(4−)]: CHEBI:166976; formula C43H59N8O22P3S, charge -4; SMILES C[C@H](CCCCC(=O)SCCNC(=O)CCNC(=O)[C@H](O)C(C)(C)COP(=O)([O-])OP(=O)([O-])OC[C@H]1O[C@@H](n2cnc3c(N)ncnc32)[C@H](O)[C@@H]1OP(=O)([O-])[O-])O[C@@H]1O[C@@H](C)[C@H](OC(=O)c2c[nH]c3ccccc23)C[C@H]1O
- AMP [adenosine 5'-monophosphate(2−)]: CHEBI:456215; formula C10H12N5O7P, charge -2; SMILES Nc1ncnc2c1ncn2[C@@H]1O[C@H](COP(=O)([O-])[O-])[C@@H](O)[C@H]1O
- H(+) [hydron]: CHEBI:15378; formula H, charge 1; SMILES [H+]
Reaction SMILES (left to right): C[C@H](CCCCC(=O)OP(=O)([O-])OC[C@H]1O[C@@H](N2/C=N\C3=C2N=CN=C3N)[C@H](O)[C@@H]1O)O[C@@H]1O[C@@H](C)[C@H](OC(=O)/C2=C/NC3=C2C=CC=C3)C[C@H]1O.CC(C)(COP(=O)([O-])OP(=O)([O-])OC[C@H]1O[C@@H](N2C=NC3=C2N=CN=C3N)[C@H](O)[C@@H]1OP(=O)([O-])[O-])[C@@H](O)C(=O)NCCC(=O)NCCS>>C[C@H](CCCCC(=O)SCCNC(=O)CCNC(=O)[C@H](O)C(C)(C)COP(=O)([O-])OP(=O)([O-])OC[C@H]1O[C@@H](N2C=NC3=C2N=CN=C3N)[C@H](O)[C@@H]1OP(=O)([O-])[O-])O[C@@H]1O[C@@H](C)[C@H](OC(=O)/C2=C/NC3=C2C=CC=C3)C[C@H]1O.NC1=NC=NC2=C1N=CN2[C@@H]1O[C@H](COP(=O)([O-])[O-])[C@@H](O)[C@H]1O.[H+]
Status: approved, chemically balanced.
Comment: RHEA:66260 part of RHEA:66252
Specific form of: an acyl-AMP + CoA = an acyl-CoA + AMP + H(+) (RHEA:56904)

Literature: PMID:29863473
